Regulon: CTRG_04257 regulon (part 2 of 4)
Species: Candida tropicalis MYA 3404
Database: YEASTRACT+
Systematic name: CTRG_04257
Product: Zn(II)2Cys6 transcription factor UME6
Targets: 4538 genes: 0 with DNA binding evidence, 4538 with expression evidence, 0 with both
Sign: positive means that the factor raises the gene's expression

CTRG_00587, CTRG_00043, CTRG_03345, CTRG_03230, CTRG_00064, CTRG_00020, CTRG_04960, CTRG_04896, CTRG_05610, CTRG_02702, CTRG_04084, CTRG_04545, CTRG_00443, CTRG_05227, CTRG_04100, CTRG_00596, CTRG_01285, CTRG_06171, CTRG_02093, CTRG_00514, CTRG_02941, CTRG_01685, CTRG_02318, CTRG_03030, CTRG_01134,
CTRG_05974, CTRG_00163, CTRG_00554, CTRG_01945, CTRG_05154, CTRG_04459, CTRG_00513, CTRG_03510, CTRG_00089, CTRG_00709, CTRG_00407, CTRG_00383, CTRG_01745, CTRG_00155, CTRG_03978, CTRG_05324, CTRG_02133, CTRG_06170, CTRG_00553, CTRG_05044, CTRG_00093, CTRG_01254, CTRG_05660, CTRG_04928, CTRG_00226,
CTRG_02230, CTRG_05987, CTRG_02996, CTRG_01340, CTRG_02467, CTRG_03343, CTRG_02116, CTRG_02934, CTRG_00013, CTRG_05444, CTRG_01122, CTRG_02946, CTRG_05981, CTRG_01541, CTRG_05723, CTRG_02635, CTRG_04751, CTRG_05096, CTRG_05917, CTRG_04815, CTRG_04948, CTRG_06069, CTRG_04062, CTRG_00154, CTRG_00571,
CTRG_04958, CTRG_01305, CTRG_04257, CTRG_03970, CTRG_05292, CTRG_06131, CTRG_04020, CTRG_01562, CTRG_05960, CTRG_02212, CTRG_00324, CTRG_02895, CTRG_02237, CTRG_02294, CTRG_00046, CTRG_04194, CTRG_03621, CTRG_04861, CTRG_01255, CTRG_06042, CTRG_05462, CTRG_03373, CTRG_00635, CTRG_01342, CTRG_01430,
CTRG_00477, CTRG_01734, CTRG_01733, CTRG_03951, CTRG_02648, CTRG_02264, CTRG_00108, CTRG_04993, CTRG_04807, CTRG_00900, CTRG_04888, CTRG_06209, CTRG_01939, CTRG_00985, CTRG_04289, CTRG_00952, CTRG_02370, CTRG_04985, CTRG_03513, CTRG_00403, CTRG_04964, CTRG_01172, CTRG_00699, CTRG_05969, CTRG_05566,
CTRG_01295, CTRG_04725, CTRG_00760, CTRG_04523, CTRG_02751, CTRG_02437, CTRG_01761, CTRG_00125, CTRG_03844, CTRG_00675, CTRG_00747, CTRG_06122, CTRG_00377, CTRG_04839, CTRG_04767, CTRG_03491, CTRG_02642, CTRG_02366, CTRG_02226, CTRG_01117, CTRG_01413, CTRG_05010, CTRG_03091, CTRG_06048, CTRG_05586,
CTRG_04465, CTRG_05638, CTRG_02572, CTRG_01584, CTRG_00906, CTRG_00892, CTRG_04499, CTRG_05792, CTRG_00247, CTRG_00924, CTRG_00758, CTRG_04664, CTRG_01061, CTRG_04380, CTRG_00601, CTRG_03786, CTRG_01811, CTRG_03059, CTRG_05486, CTRG_04043, CTRG_03736, CTRG_00789, CTRG_06185, CTRG_01707, CTRG_05797,
CTRG_04543, CTRG_04099, CTRG_01609, CTRG_02220, CTRG_01720, CTRG_00946, CTRG_03394, CTRG_04680, CTRG_06225, CTRG_00221, CTRG_04131, CTRG_05758, CTRG_05483, CTRG_06007, CTRG_04363, CTRG_05084, CTRG_02720, CTRG_06145, CTRG_06143, CTRG_00636, CTRG_03046, CTRG_00105, CTRG_05598, CTRG_01364, CTRG_05681,
CTRG_01236, CTRG_02112, CTRG_00804, CTRG_04186, CTRG_05196, CTRG_04674, CTRG_00634, CTRG_00253, CTRG_04342, CTRG_05268, CTRG_05257, CTRG_02896, CTRG_02907, CTRG_03001, CTRG_01138, CTRG_02646, CTRG_01222, CTRG_04104, CTRG_03766, CTRG_02669, CTRG_00956, CTRG_00584, CTRG_02866, CTRG_04868, CTRG_01556,
CTRG_04531, CTRG_03664, CTRG_04369, CTRG_03526, CTRG_00558, CTRG_01028, CTRG_03122, CTRG_04532, CTRG_03403, CTRG_05855, CTRG_05862, CTRG_03035, CTRG_00589, CTRG_04076, CTRG_00083, CTRG_03665, CTRG_05127, CTRG_04439, CTRG_05997, CTRG_03404, CTRG_05352, CTRG_00515, CTRG_00094, CTRG_00278, CTRG_03287,
CTRG_01962, CTRG_04179, CTRG_02357, CTRG_00673, CTRG_05859, CTRG_02347, CTRG_04971, CTRG_03275, CTRG_06157, CTRG_02599, CTRG_03525, CTRG_02464, CTRG_01192, CTRG_00507, CTRG_03308, CTRG_03746, CTRG_04800, CTRG_02942, CTRG_02114, CTRG_00806, CTRG_03406, CTRG_02565, CTRG_02463, CTRG_00351, CTRG_04871,
CTRG_04848, CTRG_05571, CTRG_00857, CTRG_01922, CTRG_02117, CTRG_03306, CTRG_04187, CTRG_04397, CTRG_05219, CTRG_05409, CTRG_01494, CTRG_01349, CTRG_00217, CTRG_05224, CTRG_00746, CTRG_00970, CTRG_02868, CTRG_02863, CTRG_02966, CTRG_05420, CTRG_01519, CTRG_05161, CTRG_05580, CTRG_00512, CTRG_03033,
CTRG_02745, CTRG_00637, CTRG_01339, CTRG_01623, CTRG_02510, CTRG_04492, CTRG_04803, CTRG_04846, CTRG_05123, CTRG_05200, CTRG_00450, CTRG_05856, CTRG_00447, CTRG_03783, CTRG_05637, CTRG_04185, CTRG_03313, CTRG_01320, CTRG_00017, CTRG_04699, CTRG_01552, CTRG_00292, CTRG_01527, CTRG_02163, CTRG_04688,
CTRG_00633, CTRG_04939, CTRG_02564, CTRG_05198, CTRG_03913, CTRG_03944, CTRG_01407, CTRG_02718, CTRG_03424, CTRG_00765, CTRG_00098, CTRG_05260, CTRG_00984, CTRG_05216, CTRG_05274, CTRG_03349, CTRG_03285, CTRG_03065, CTRG_00318, CTRG_01711, CTRG_03638, CTRG_02924, CTRG_05565, CTRG_03382, CTRG_00208,
CTRG_04425, CTRG_05360, CTRG_02615, CTRG_00128, CTRG_00003, CTRG_02988, CTRG_03298, CTRG_03312, CTRG_05535, CTRG_01029, CTRG_04229, CTRG_05297, CTRG_05351, CTRG_04995, CTRG_05564, CTRG_01198, CTRG_00406, CTRG_05152, CTRG_04746, CTRG_01553, CTRG_01551, CTRG_05165, CTRG_01533, CTRG_00167

RNA-seq analysis - TF Over-expression vs WT (indirect evidence; PMID 31619502). Strain ELY5. Condition: Grown for 24 hours in YEPD medium plus 50% FBS at 30 ºC in the absence of doxycycline. Transcription factor promotor switch to tetO in the absence of doxycycline. Genes negatively regulated (1941):
CTRG_05615, CTRG_05149, CTRG_04838, CTRG_05042, CTRG_02685, CTRG_04698, CTRG_02684, CTRG_00504, CTRG_04134, CTRG_00428, CTRG_03983, CTRG_03264, CTRG_04174, CTRG_00660, CTRG_01132, CTRG_00993, CTRG_03330, CTRG_05685, CTRG_05491, CTRG_06011, CTRG_03383, CTRG_00769, CTRG_04796, CTRG_02034, CTRG_05627,
CTRG_03768, CTRG_04967, CTRG_01454, CTRG_00022, CTRG_02885, CTRG_05890, CTRG_05139, CTRG_04550, CTRG_04002, CTRG_01518, CTRG_00524, CTRG_03993, CTRG_01233, CTRG_05404, CTRG_03514, CTRG_02162, CTRG_01127, CTRG_05107, CTRG_05166, CTRG_02327, CTRG_03726, CTRG_05513, CTRG_05735, CTRG_06031, CTRG_04071,
CTRG_04291, CTRG_01951, CTRG_00342, CTRG_03648, CTRG_05270, CTRG_04242, CTRG_03867, CTRG_04027, CTRG_01656, CTRG_00053, CTRG_00764, CTRG_00679, CTRG_05226, CTRG_01143, CTRG_01443, CTRG_02008, CTRG_05222, CTRG_01247, CTRG_01492, CTRG_02598, CTRG_01762, CTRG_04786, CTRG_04899, CTRG_03920, CTRG_03378,
CTRG_03105, CTRG_00180, CTRG_05989, CTRG_05111, CTRG_01251, CTRG_04997, CTRG_04381, CTRG_02906, CTRG_01861, CTRG_03180, CTRG_02104, CTRG_00890, CTRG_00099, CTRG_02131, CTRG_03925, CTRG_04026, CTRG_00927, CTRG_06136, CTRG_02608, CTRG_06046, CTRG_00322, CTRG_05077, CTRG_02620, CTRG_01648, CTRG_02756,
CTRG_03411, CTRG_05146, CTRG_03485, CTRG_05778, CTRG_01534, CTRG_04617, CTRG_04949, CTRG_01856, CTRG_04764, CTRG_02667, CTRG_06116, CTRG_01615, CTRG_00627, CTRG_00299, CTRG_00197, CTRG_02048, CTRG_04798, CTRG_04721, CTRG_02695, CTRG_03686, CTRG_02141, CTRG_02245, CTRG_03463, CTRG_02654, CTRG_05479,
CTRG_04620, CTRG_04189, CTRG_01663, CTRG_00245, CTRG_00312, CTRG_01636, CTRG_01261, CTRG_04559, CTRG_01995, CTRG_03082, CTRG_04368, CTRG_05717, CTRG_05241, CTRG_04644, CTRG_04975, CTRG_04652, CTRG_01164, CTRG_01399, CTRG_05534, CTRG_02963, CTRG_02741, CTRG_01402, CTRG_02937, CTRG_04436, CTRG_02249,
CTRG_02809, CTRG_05806, CTRG_05921, CTRG_01427, CTRG_03759, CTRG_05932, CTRG_06061, CTRG_03270, CTRG_06177, CTRG_05876, CTRG_04180, CTRG_04405, CTRG_05609, CTRG_00446, CTRG_00008, CTRG_00381, CTRG_04067, CTRG_06129, CTRG_01505, CTRG_01608, CTRG_00518, CTRG_05182, CTRG_03085, CTRG_03848, CTRG_00793,
CTRG_03937, CTRG_02310, CTRG_03137, CTRG_02884, CTRG_00373, CTRG_05817, CTRG_05112, CTRG_05668, CTRG_03666, CTRG_04858, CTRG_03543, CTRG_05155, CTRG_01181, CTRG_00169, CTRG_01517, CTRG_04763, CTRG_04133, CTRG_05405, CTRG_02623, CTRG_05266, CTRG_01003, CTRG_04676, CTRG_04455, CTRG_01783, CTRG_01952,
CTRG_02516, CTRG_05458, CTRG_00994, CTRG_02785, CTRG_00661, CTRG_05408, CTRG_03494, CTRG_01869, CTRG_01614, CTRG_03660, CTRG_00209, CTRG_01371, CTRG_00613, CTRG_01065, CTRG_02630, CTRG_05482, CTRG_01016, CTRG_05774, CTRG_05040, CTRG_05694, CTRG_03104, CTRG_05415, CTRG_03149, CTRG_05988, CTRG_00658,
CTRG_03462, CTRG_00304, CTRG_01366, CTRG_05533, CTRG_01536, CTRG_01463, CTRG_03727, CTRG_06059, CTRG_02949, CTRG_01589, CTRG_01347, CTRG_02852, CTRG_02217, CTRG_03319, CTRG_01959, CTRG_00020, CTRG_04433, CTRG_02246, CTRG_04216, CTRG_04437, CTRG_04960, CTRG_00044, CTRG_03386, CTRG_06070, CTRG_00194,
CTRG_04896, CTRG_05357, CTRG_01665, CTRG_03689, CTRG_04478, CTRG_04273, CTRG_00181, CTRG_04907, CTRG_05008, CTRG_05167, CTRG_04494, CTRG_02893, CTRG_04068, CTRG_04107, CTRG_01767, CTRG_03583, CTRG_02702, CTRG_05828, CTRG_02679, CTRG_00944, CTRG_04163, CTRG_03107, CTRG_05431, CTRG_01253, CTRG_04535,
CTRG_01175, CTRG_00942, CTRG_02682, CTRG_02445, CTRG_04702, CTRG_01252, CTRG_01649, CTRG_05781, CTRG_01558, CTRG_04100, CTRG_02433, CTRG_00413, CTRG_03864, CTRG_04446, CTRG_00056, CTRG_02900, CTRG_01298, CTRG_05581, CTRG_03590, CTRG_01715, CTRG_00009, CTRG_02531, CTRG_04035, CTRG_02653, CTRG_03568,
CTRG_03097, CTRG_02609, CTRG_04637, CTRG_00508, CTRG_04317, CTRG_00514, CTRG_06206, CTRG_02576, CTRG_05605, CTRG_01103, CTRG_03163, CTRG_02481, CTRG_06189, CTRG_00742, CTRG_04885, CTRG_01244, CTRG_05428, CTRG_01287, CTRG_02941, CTRG_03351, CTRG_01690, CTRG_05406, CTRG_04240, CTRG_00243, CTRG_03250,
CTRG_04383, CTRG_05713, CTRG_06078, CTRG_04009, CTRG_00011, CTRG_00012, CTRG_06024, CTRG_04677, CTRG_03619, CTRG_00920, CTRG_04626, CTRG_01613, CTRG_02197, CTRG_05515, CTRG_01937, CTRG_03585, CTRG_04892, CTRG_02340, CTRG_03927, CTRG_02851, CTRG_03915, CTRG_01062, CTRG_00079, CTRG_04301, CTRG_04005,
CTRG_03103, CTRG_02762, CTRG_00624, CTRG_06121, CTRG_05956, CTRG_00432, CTRG_04064, CTRG_04193, CTRG_01134, CTRG_04004, CTRG_02311, CTRG_04170, CTRG_01803, CTRG_01034, CTRG_03134, CTRG_00554, CTRG_05262, CTRG_00179, CTRG_03336, CTRG_05095, CTRG_03628, CTRG_03190, CTRG_03847, CTRG_02535, CTRG_02835,
CTRG_00363, CTRG_02542, CTRG_05724, CTRG_01537, CTRG_04459, CTRG_02558, CTRG_02156, CTRG_05866, CTRG_02206, CTRG_01452, CTRG_04090, CTRG_03084, CTRG_00513, CTRG_04456, CTRG_03152, CTRG_03510, CTRG_03531, CTRG_01299, CTRG_02394, CTRG_04231, CTRG_05035, CTRG_05376, CTRG_02611, CTRG_02165, CTRG_00871,
CTRG_01574, CTRG_00089, CTRG_04280, CTRG_00886, CTRG_01726, CTRG_00383, CTRG_03266, CTRG_01422, CTRG_04407, CTRG_01021, CTRG_03978, CTRG_01716, CTRG_01641, CTRG_05324, CTRG_03135, CTRG_03775, CTRG_01322, CTRG_05833, CTRG_04348, CTRG_02133, CTRG_05248, CTRG_01793, CTRG_05701, CTRG_05348, CTRG_00255,
CTRG_00491, CTRG_02022, CTRG_04636, CTRG_02606, CTRG_02919, CTRG_02730, CTRG_06066, CTRG_02307, CTRG_04966, CTRG_05339, CTRG_01254, CTRG_03622, CTRG_04845, CTRG_02678, CTRG_05523, CTRG_00592, CTRG_01288, CTRG_05358, CTRG_01392, CTRG_01909, CTRG_02982, CTRG_05054, CTRG_05141, CTRG_01775, CTRG_02920,
CTRG_05062, CTRG_05234, CTRG_03536, CTRG_05019, CTRG_03155, CTRG_02503, CTRG_02199, CTRG_00812, CTRG_05124, CTRG_01411, CTRG_04493, CTRG_00226, CTRG_04074, CTRG_05929, CTRG_00110, CTRG_00458, CTRG_05987, CTRG_00611, CTRG_02343, CTRG_02996, CTRG_01655, CTRG_01786, CTRG_05561, CTRG_03181, CTRG_06211,
CTRG_02693, CTRG_02059, CTRG_02830, CTRG_03730, CTRG_05438, CTRG_03343, CTRG_03806, CTRG_01460, CTRG_01063, CTRG_03837, CTRG_06037, CTRG_00095, CTRG_05340, CTRG_02934, CTRG_00013, CTRG_05347, CTRG_02834, CTRG_01122, CTRG_01018, CTRG_02946, CTRG_04748, CTRG_05819, CTRG_00362, CTRG_04146, CTRG_05192,
CTRG_02139, CTRG_04758, CTRG_03379, CTRG_05872, CTRG_02561, CTRG_03191, CTRG_00926, CTRG_05749, CTRG_05307, CTRG_03374, CTRG_05175, CTRG_01372, CTRG_02289, CTRG_04237, CTRG_01541, CTRG_04047, CTRG_03846, CTRG_02392, CTRG_03863, CTRG_00375, CTRG_02972, CTRG_04668, CTRG_03714, CTRG_03083, CTRG_00795,
CTRG_04457, CTRG_03963, CTRG_01500, CTRG_00745, CTRG_02538, CTRG_04856, CTRG_01881, CTRG_02805, CTRG_05143, CTRG_01736, CTRG_03760, CTRG_01507, CTRG_04751, CTRG_02250, CTRG_05628, CTRG_05955, CTRG_05593, CTRG_04578, CTRG_05276, CTRG_05916, CTRG_03627, CTRG_03986, CTRG_03724, CTRG_05096, CTRG_05917,
CTRG_00555, CTRG_01683, CTRG_02495, CTRG_02621, CTRG_03335, CTRG_02524, CTRG_00369, CTRG_00218, CTRG_03780, CTRG_00996, CTRG_04941, CTRG_03493, CTRG_01195, CTRG_00007, CTRG_00384, CTRG_04471, CTRG_00154, CTRG_02148, CTRG_00571, CTRG_04916, CTRG_03132, CTRG_03659, CTRG_01305, CTRG_05093, CTRG_03154,
CTRG_01373, CTRG_03970, CTRG_03831, CTRG_03971, CTRG_04118, CTRG_03777, CTRG_04461, CTRG_04598, CTRG_04813, CTRG_02659, CTRG_01152, CTRG_00630, CTRG_02078, CTRG_05330, CTRG_06178, CTRG_02529, CTRG_00327, CTRG_01924, CTRG_04020, CTRG_00286, CTRG_05212, CTRG_04037, CTRG_01992, CTRG_01562, CTRG_05140,
CTRG_05386, CTRG_05614, CTRG_02212, CTRG_01908, CTRG_00324, CTRG_03177, CTRG_03244, CTRG_05608, CTRG_03014, CTRG_00896, CTRG_03446, CTRG_06149, CTRG_03438, CTRG_00940, CTRG_01918, CTRG_02983, CTRG_00046, CTRG_00036, CTRG_06212, CTRG_01724, CTRG_00260, CTRG_04355, CTRG_03621, CTRG_03595, CTRG_01255,
CTRG_01023, CTRG_02721, CTRG_04089, CTRG_01381, CTRG_01821, CTRG_03437, CTRG_02886, CTRG_01729, CTRG_00457, CTRG_00620, CTRG_05521, CTRG_03695, CTRG_05459, CTRG_05994, CTRG_05206, CTRG_05840, CTRG_04539, CTRG_00326, CTRG_02922, CTRG_00146, CTRG_04791, CTRG_02024, CTRG_04979, CTRG_05928, CTRG_02238,
CTRG_02297, CTRG_05349, CTRG_05385, CTRG_05410, CTRG_02183, CTRG_00047, CTRG_05018, CTRG_04014, CTRG_01560, CTRG_04336, CTRG_05156, CTRG_00127, CTRG_02450, CTRG_01812, CTRG_03409, CTRG_04503, CTRG_03608, CTRG_01342, CTRG_02135, CTRG_00107, CTRG_03972, CTRG_01289, CTRG_01787, CTRG_01837, CTRG_00904,
CTRG_02997, CTRG_04302, CTRG_04406, CTRG_04120, CTRG_00061, CTRG_01000, CTRG_05659, CTRG_05835, CTRG_00329, CTRG_03478, CTRG_01202, CTRG_02573, CTRG_01582, CTRG_00818, CTRG_03924, CTRG_00305, CTRG_03681, CTRG_01168, CTRG_03544, CTRG_05953, CTRG_03521, CTRG_04311, CTRG_04401, CTRG_00726, CTRG_02089,
CTRG_03661, CTRG_04441, CTRG_03603, CTRG_00539, CTRG_04103, CTRG_03237, CTRG_00430, CTRG_00142, CTRG_05117, CTRG_03297, CTRG_01733, CTRG_01688, CTRG_00355, CTRG_04635, CTRG_00604, CTRG_03951, CTRG_05578, CTRG_04812, CTRG_02528, CTRG_02108, CTRG_00108, CTRG_05531, CTRG_04993, CTRG_02534, CTRG_02582,
CTRG_02583, CTRG_00374, CTRG_01484, CTRG_03732, CTRG_00211, CTRG_02663, CTRG_03767, CTRG_05191, CTRG_00219, CTRG_05058, CTRG_00442, CTRG_05584, CTRG_05708, CTRG_04888, CTRG_05971, CTRG_00026, CTRG_02204, CTRG_05380, CTRG_06209, CTRG_01938, CTRG_03278, CTRG_03281, CTRG_02447, CTRG_01316, CTRG_01718,
CTRG_01843, CTRG_01939, CTRG_06001, CTRG_03823, CTRG_01687, CTRG_01743, CTRG_02496, CTRG_04990, CTRG_02705, CTRG_04292, CTRG_00583, CTRG_00317, CTRG_01485, CTRG_04128, CTRG_02945, CTRG_05303, CTRG_02426, CTRG_00010, CTRG_04760, CTRG_04662, CTRG_00952, CTRG_02370, CTRG_04985, CTRG_01242, CTRG_03101,
CTRG_04483, CTRG_02175, CTRG_05838, CTRG_05995, CTRG_04079, CTRG_04346, CTRG_04859, CTRG_00340, CTRG_05589, CTRG_04964, CTRG_03909, CTRG_04757, CTRG_01147, CTRG_00185, CTRG_02800, CTRG_02676, CTRG_01256, CTRG_04354, CTRG_05969, CTRG_05566, CTRG_03303, CTRG_01295, CTRG_04945, CTRG_00714, CTRG_00319,
CTRG_01899, CTRG_04554, CTRG_05336, CTRG_01806, CTRG_03682, CTRG_01919, CTRG_00325, CTRG_02252, CTRG_01391, CTRG_03518, CTRG_00274, CTRG_05070, CTRG_04097, CTRG_04777, CTRG_05645, CTRG_02268, CTRG_01727, CTRG_01744, CTRG_05920, CTRG_02751, CTRG_02986, CTRG_00575, CTRG_00005, CTRG_04160, CTRG_02437,
CTRG_00126, CTRG_05993, CTRG_01761, CTRG_03604, CTRG_03183, CTRG_03987, CTRG_00125, CTRG_05104, CTRG_05883, CTRG_00242, CTRG_03973, CTRG_00018, CTRG_05636, CTRG_04337, CTRG_03658, CTRG_00783, CTRG_01001, CTRG_04980, CTRG_05310, CTRG_05027, CTRG_00161, CTRG_05860, CTRG_04488, CTRG_01201, CTRG_04811,
CTRG_04040, CTRG_04206, CTRG_03269, CTRG_03907, CTRG_03839, CTRG_04734, CTRG_04049, CTRG_02440, CTRG_02627, CTRG_06184, CTRG_02543, CTRG_03716, CTRG_01741, CTRG_05664, CTRG_03289, CTRG_00722, CTRG_03012, CTRG_05236, CTRG_06142, CTRG_00665, CTRG_05485, CTRG_00284, CTRG_01036, CTRG_01317, CTRG_05972,
CTRG_03706, CTRG_03395, CTRG_04091, CTRG_05569, CTRG_00165, CTRG_01595, CTRG_01006, CTRG_04230, CTRG_00747, CTRG_05903, CTRG_05353, CTRG_05788, CTRG_02138, CTRG_00957, CTRG_04615, CTRG_02760, CTRG_03683, CTRG_03801, CTRG_05711, CTRG_04690, CTRG_02395, CTRG_04946, CTRG_04579, CTRG_00885, CTRG_03008,
CTRG_04427, CTRG_03594, CTRG_00254, CTRG_05965, CTRG_02995, CTRG_02522, CTRG_04932, CTRG_06134, CTRG_01866, CTRG_06220, CTRG_02975, CTRG_03253, CTRG_05502, CTRG_02605, CTRG_01219, CTRG_03145, CTRG_05150, CTRG_02929, CTRG_04889, CTRG_04279, CTRG_04572, CTRG_04651, CTRG_02366, CTRG_05043, CTRG_03236,
CTRG_00559, CTRG_03089, CTRG_04253, CTRG_01653, CTRG_03892, CTRG_05341, CTRG_05115, CTRG_00802, CTRG_02226, CTRG_04665, CTRG_00109, CTRG_01043, CTRG_03723, CTRG_01842, CTRG_01385, CTRG_04661, CTRG_01154, CTRG_01898, CTRG_03091, CTRG_01807, CTRG_06190, CTRG_06048, CTRG_04552, CTRG_01426, CTRG_02409,
CTRG_04192, CTRG_03884, CTRG_05586, CTRG_04588, CTRG_05625, CTRG_03894, CTRG_02728, CTRG_03698, CTRG_05570, CTRG_00961, CTRG_00631, CTRG_03159, CTRG_05951, CTRG_04098, CTRG_05032, CTRG_01722, CTRG_03523, CTRG_02143, CTRG_02958, CTRG_01751, CTRG_01215, CTRG_02398, CTRG_04716, CTRG_00229, CTRG_04121,
CTRG_05071, CTRG_04449, CTRG_04271, CTRG_01822, CTRG_00264, CTRG_02877, CTRG_03908, CTRG_04821, CTRG_05813, CTRG_05549, CTRG_00892, CTRG_04334, CTRG_04906, CTRG_05820, CTRG_03506, CTRG_02026, CTRG_03354, CTRG_03204, CTRG_04499, CTRG_05996, CTRG_05757, CTRG_04350, CTRG_00945, CTRG_00502, CTRG_00259,
CTRG_05284, CTRG_01055, CTRG_04106, CTRG_01451, CTRG_05477, CTRG_03988, CTRG_02126, CTRG_00461, CTRG_00882, CTRG_02005, CTRG_00924, CTRG_05402, CTRG_01867, CTRG_00352, CTRG_02037, CTRG_03728, CTRG_00758, CTRG_01650, CTRG_03945, CTRG_04664, CTRG_01061, CTRG_05791, CTRG_03582, CTRG_03249, CTRG_01752,
CTRG_01119, CTRG_05808, CTRG_00643, CTRG_04719, CTRG_03390, CTRG_06030, CTRG_01658, CTRG_05599, CTRG_03562, CTRG_00601, CTRG_05429, CTRG_03786, CTRG_05447, CTRG_02372, CTRG_00718, CTRG_03227, CTRG_03589, CTRG_03276, CTRG_04481, CTRG_05618, CTRG_01811, CTRG_00135, CTRG_00988, CTRG_00556, CTRG_05509,
CTRG_05827, CTRG_03800, CTRG_02385, CTRG_03059, CTRG_03623, CTRG_05889, CTRG_05486, CTRG_02202, CTRG_00394, CTRG_05657, CTRG_03418, CTRG_04629, CTRG_05891, CTRG_02888, CTRG_05031, CTRG_02474, CTRG_03429, CTRG_04513, CTRG_04421, CTRG_00252, CTRG_05879, CTRG_03413, CTRG_03869, CTRG_04114, CTRG_01707,
CTRG_05252, CTRG_05332, CTRG_05797, CTRG_03710, CTRG_04543, CTRG_00129, CTRG_04587, CTRG_05643, CTRG_05573, CTRG_04099, CTRG_03990, CTRG_01634, CTRG_04923, CTRG_05726, CTRG_03742, CTRG_03363, CTRG_01162, CTRG_00395, CTRG_06168, CTRG_03443, CTRG_05864, CTRG_00901, CTRG_00946, CTRG_03293, CTRG_03113,
CTRG_04066, CTRG_03522, CTRG_01216, CTRG_02901, CTRG_04243, CTRG_05553, CTRG_05950, CTRG_05738, CTRG_03280, CTRG_04486, CTRG_03394, CTRG_02257, CTRG_02729, CTRG_03071, CTRG_04344, CTRG_02121, CTRG_00221, CTRG_03338, CTRG_01546, CTRG_03923, CTRG_04307, CTRG_01228, CTRG_03895, CTRG_01660, CTRG_05630,
CTRG_03169, CTRG_05758, CTRG_02726, CTRG_03752, CTRG_04569, CTRG_03545, CTRG_05483, CTRG_02859, CTRG_00027, CTRG_05038, CTRG_01179, CTRG_00733, CTRG_00441, CTRG_05692, CTRG_04018, CTRG_05344, CTRG_02828, CTRG_04254, CTRG_02023, CTRG_00569, CTRG_05764, CTRG_01833, CTRG_05478, CTRG_02248, CTRG_04359,
CTRG_04312, CTRG_04363, CTRG_05084, CTRG_04400, CTRG_00183, CTRG_03109, CTRG_02720, CTRG_00140, CTRG_00834, CTRG_00150, CTRG_06143, CTRG_05796, CTRG_01979, CTRG_00636, CTRG_01185, CTRG_06174, CTRG_03668, CTRG_02361, CTRG_02416, CTRG_00359, CTRG_02011, CTRG_02216, CTRG_02260, CTRG_04504, CTRG_04704,
CTRG_01958, CTRG_05382, CTRG_03826, CTRG_05287, CTRG_01069, CTRG_04729, CTRG_04718, CTRG_05598, CTRG_03172, CTRG_04420, CTRG_02668, CTRG_05137, CTRG_04387, CTRG_02368, CTRG_02112, CTRG_01782, CTRG_05619, CTRG_04448, CTRG_00091, CTRG_00282, CTRG_00652, CTRG_05518, CTRG_04443, CTRG_04186, CTRG_00585,
CTRG_05343, CTRG_04480, CTRG_03729, CTRG_02151, CTRG_01651, CTRG_04602, CTRG_05979, CTRG_00016, CTRG_01398, CTRG_02313, CTRG_02485, CTRG_00819, CTRG_05300, CTRG_02486, CTRG_01146, CTRG_01887, CTRG_00634, CTRG_02765, CTRG_03384, CTRG_03718, CTRG_01931, CTRG_04055, CTRG_05579, CTRG_03687, CTRG_05268,
CTRG_02060, CTRG_05970, CTRG_03355, CTRG_04720, CTRG_01885, CTRG_05375, CTRG_01764, CTRG_01315, CTRG_00520, CTRG_03968, CTRG_01490, CTRG_01184, CTRG_00423, CTRG_05666, CTRG_01473, CTRG_00649, CTRG_02100, CTRG_01808, CTRG_02384, CTRG_01387, CTRG_03484, CTRG_03766, CTRG_02132, CTRG_05346, CTRG_05359,
CTRG_03788, CTRG_00941, CTRG_05676, CTRG_04184, CTRG_02799, CTRG_02293, CTRG_03534, CTRG_00584, CTRG_03114, CTRG_00157, CTRG_05138, CTRG_01205, CTRG_00954, CTRG_02644, CTRG_01988, CTRG_05703, CTRG_03647, CTRG_05629, CTRG_01352, CTRG_03209, CTRG_03115, CTRG_01662, CTRG_01041, CTRG_02602, CTRG_01848,
CTRG_01691, CTRG_00821, CTRG_00995, CTRG_01270, CTRG_00096, CTRG_01331, CTRG_03798, CTRG_03527, CTRG_03791, CTRG_00638, CTRG_01987, CTRG_06043, CTRG_04868, CTRG_01788, CTRG_02850, CTRG_01493, CTRG_05157, CTRG_04531, CTRG_00431, CTRG_05475, CTRG_04369, CTRG_03526, CTRG_00870, CTRG_04181, CTRG_03122,
CTRG_00464, CTRG_03882, CTRG_04130, CTRG_03797, CTRG_04450, CTRG_00090, CTRG_03871, CTRG_03283, CTRG_04649, CTRG_03403, CTRG_03508, CTRG_00152, CTRG_00737, CTRG_05855, CTRG_02710, CTRG_06238, CTRG_03787, CTRG_01784, CTRG_02243, CTRG_03776, CTRG_00265, CTRG_00280, CTRG_00083, CTRG_04991, CTRG_04473,
CTRG_02213, CTRG_01543, CTRG_02698, CTRG_00902, CTRG_00222, CTRG_05631, CTRG_00051, CTRG_01904, CTRG_05998, CTRG_04987, CTRG_05197, CTRG_05127, CTRG_03676, CTRG_06235, CTRG_02711, CTRG_02647, CTRG_02723, CTRG_04439, CTRG_00811, CTRG_05978, CTRG_06010, CTRG_01335, CTRG_02241, CTRG_02337, CTRG_04538,
CTRG_01030, CTRG_05997, CTRG_03472, CTRG_05318, CTRG_04826, CTRG_01828, CTRG_05352, CTRG_00648, CTRG_05594, CTRG_00519, CTRG_03346, CTRG_00515, CTRG_04111, CTRG_02540, CTRG_02472, CTRG_03086, CTRG_00471, CTRG_00094, CTRG_01969, CTRG_00723, CTRG_04857, CTRG_02539, CTRG_01325, CTRG_06058, CTRG_05795,
CTRG_02853, CTRG_00014, CTRG_03337, CTRG_01962, CTRG_03827, CTRG_05686, CTRG_05990, CTRG_02555, CTRG_01506, CTRG_06232, CTRG_05780, CTRG_05731, CTRG_05316, CTRG_01077, CTRG_05773, CTRG_03433, CTRG_01950, CTRG_04339, CTRG_05403, CTRG_04283, CTRG_03377, CTRG_00323, CTRG_05859, CTRG_03620, CTRG_04703,
CTRG_02444, CTRG_04787, CTRG_05963, CTRG_01176, CTRG_05295, CTRG_02802, CTRG_00684, CTRG_05394, CTRG_00749, CTRG_00788, CTRG_04908, CTRG_00736, CTRG_05759, CTRG_03243, CTRG_01286, CTRG_04447, CTRG_04226, CTRG_03275, CTRG_01921, CTRG_02061, CTRG_00285, CTRG_01414, CTRG_02599, CTRG_04356, CTRG_01439,
CTRG_05203, CTRG_00467, CTRG_01817, CTRG_02227, CTRG_02464, CTRG_02714, CTRG_03021, CTRG_01192, CTRG_00593, CTRG_04881, CTRG_04112, CTRG_01525, CTRG_04458, CTRG_05959, CTRG_00507, CTRG_04422, CTRG_04224, CTRG_02999, CTRG_05957, CTRG_00331, CTRG_03308, CTRG_03712, CTRG_03567, CTRG_02390, CTRG_00763,
CTRG_04460, CTRG_04563, CTRG_06233, CTRG_01455, CTRG_04148, CTRG_04012, CTRG_02915, CTRG_03450, CTRG_03977, CTRG_03746, CTRG_04800, CTRG_04469, CTRG_02942, CTRG_01128, CTRG_03916, CTRG_05129, CTRG_00416, CTRG_01550, CTRG_03406, CTRG_00468, CTRG_05397, CTRG_05015, CTRG_04340, CTRG_05309, CTRG_00321,
CTRG_01520, CTRG_02308, CTRG_04338, CTRG_03090, CTRG_05377, CTRG_01831, CTRG_04282, CTRG_02709, CTRG_03486, CTRG_05962, CTRG_02300, CTRG_01269, CTRG_04413, CTRG_02591, CTRG_06060, CTRG_01756, CTRG_00857, CTRG_05350, CTRG_03793, CTRG_01621, CTRG_00364, CTRG_02076, CTRG_01922, CTRG_02938, CTRG_05443,
CTRG_04599, CTRG_04252, CTRG_04648, CTRG_00703, CTRG_04886, CTRG_02831, CTRG_02280, CTRG_06056, CTRG_02575, CTRG_03888, CTRG_02036, CTRG_03597, CTRG_05028, CTRG_01323, CTRG_03147, CTRG_00330, CTRG_04950, CTRG_00231, CTRG_01477, CTRG_01349, CTRG_05371, CTRG_03307, CTRG_02381, CTRG_02706, CTRG_02566,
CTRG_02002, CTRG_03804, CTRG_01926, CTRG_05224, CTRG_04829, CTRG_04236, CTRG_02044, CTRG_01526, CTRG_00746, CTRG_04081, CTRG_03751, CTRG_00598, CTRG_06202, CTRG_01967, CTRG_04322, CTRG_03476, CTRG_04687, CTRG_04882, CTRG_04571, CTRG_06159, CTRG_06151, CTRG_01923, CTRG_00045, CTRG_01760, CTRG_00055,
CTRG_01196, CTRG_03546, CTRG_01637, CTRG_00148, CTRG_01725, CTRG_03586, CTRG_04182, CTRG_02856, CTRG_01804, CTRG_00268, CTRG_02190, CTRG_02966, CTRG_03352, CTRG_01646, CTRG_03323, CTRG_02094, CTRG_06255, CTRG_03684, CTRG_01596, CTRG_01757, CTRG_03121, CTRG_04893, CTRG_00400, CTRG_06110, CTRG_05211,
CTRG_03914, CTRG_00525, CTRG_02055, CTRG_03179, CTRG_05161, CTRG_03238, CTRG_00704, CTRG_05516, CTRG_02574, CTRG_01330, CTRG_00178, CTRG_06034, CTRG_01039, CTRG_02917, CTRG_00267, CTRG_06181, CTRG_00159, CTRG_01291, CTRG_02045, CTRG_00512, CTRG_00191, CTRG_01991, CTRG_04606, CTRG_03041, CTRG_05110,
CTRG_02700, CTRG_02073, CTRG_01481, CTRG_00637, CTRG_00626, CTRG_04219, CTRG_01339, CTRG_00158, CTRG_04580, CTRG_05583, CTRG_00293, CTRG_00646, CTRG_05370, CTRG_06104, CTRG_03535, CTRG_00149, CTRG_04318, CTRG_03117, CTRG_03799, CTRG_01290, CTRG_02780, CTRG_05644, CTRG_03387, CTRG_05202, CTRG_05441,
CTRG_02253, CTRG_04655, CTRG_00595, CTRG_00488, CTRG_04679, CTRG_04484, CTRG_03858, CTRG_01826, CTRG_05361, CTRG_03857, CTRG_01825, CTRG_03368, CTRG_04225, CTRG_02869, CTRG_06044, CTRG_05522, CTRG_05338, CTRG_03477, CTRG_03108, CTRG_01852, CTRG_05200, CTRG_05092, CTRG_04750, CTRG_03206, CTRG_00184,
CTRG_05672, CTRG_05233, CTRG_02719, CTRG_04776, CTRG_04264, CTRG_01955, CTRG_03688, CTRG_01447, CTRG_02292, CTRG_03228, CTRG_04015, CTRG_00784, CTRG_02146, CTRG_01173, CTRG_05856, CTRG_03304, CTRG_01593, CTRG_00315, CTRG_03783, CTRG_03369, CTRG_05637, CTRG_00663, CTRG_05794, CTRG_02786, CTRG_03400,
CTRG_05884, CTRG_03313, CTRG_01999, CTRG_04903, CTRG_00489, CTRG_02956, CTRG_04988, CTRG_00510, CTRG_01292, CTRG_02820, CTRG_04489, CTRG_04666, CTRG_02744, CTRG_01467, CTRG_03263, CTRG_01458, CTRG_05097, CTRG_04075, CTRG_05725, CTRG_00424, CTRG_02587, CTRG_06160, CTRG_00266, CTRG_05188, CTRG_04699,
CTRG_03480, CTRG_03334, CTRG_02761, CTRG_03809, CTRG_00500, CTRG_01552, CTRG_00292, CTRG_01624, CTRG_01384, CTRG_01692, CTRG_00300, CTRG_00855, CTRG_01527, CTRG_03013, CTRG_02163, CTRG_00463, CTRG_00633, CTRG_01630, CTRG_04260, CTRG_00336, CTRG_06237, CTRG_04939, CTRG_05198, CTRG_00498, CTRG_05163,
CTRG_00192, CTRG_03913, CTRG_05177, CTRG_02184, CTRG_01386, CTRG_02579, CTRG_06254, CTRG_05201, CTRG_01407, CTRG_00731, CTRG_00193, CTRG_01231, CTRG_00687, CTRG_04549, CTRG_03696, CTRG_05207, CTRG_05474, CTRG_05063, CTRG_01676, CTRG_05690, CTRG_05673, CTRG_05249, CTRG_05305, CTRG_04951, CTRG_02819,
CTRG_05793, CTRG_02955, CTRG_05574, CTRG_02994, CTRG_03782, CTRG_02903, CTRG_03424, CTRG_04321, CTRG_03296, CTRG_05372, CTRG_01590, CTRG_03396, CTRG_01037, CTRG_00288, CTRG_05091, CTRG_02874, CTRG_03314, CTRG_03381, CTRG_00765, CTRG_04261, CTRG_02985, CTRG_02767, CTRG_00098, CTRG_04137, CTRG_03479,
CTRG_03790, CTRG_01336, CTRG_05946, CTRG_00609, CTRG_00531, CTRG_05919, CTRG_02430, CTRG_02733, CTRG_03912, CTRG_05424, CTRG_03333, CTRG_06256, CTRG_01012, CTRG_04952, CTRG_04144, CTRG_03870, CTRG_00654, CTRG_05274, CTRG_05537, CTRG_00582, CTRG_00798, CTRG_04293, CTRG_04722, CTRG_01314, CTRG_05739,
